LSM11 (LSM11, U7 small nuclear RNA associated)
Signalling relations curated in SPIKE. Organism: Homo sapiens.

- Member of: U7 snRNP-specific Sm core complex (complex)
- Upstream: MYC activates (+) LSM11 by transcription regulation. MYC putative target genes [Zeller 2006, PMID 17093053]